MNXR189990: beta-D-galactosyl-(1->3)-N-acetyl-beta-D-galactosaminide alpha-2,3-sialyltransferase

Reaction: CMP (MNXM1103302) + a ganglioside GD1a (d18:1(4E)) (MNXM1105967) = CMP-N-acetyl-beta-neuraminate (MNXM1103953) + a ganglioside GM1 (d18:1(4E)) (MNXM1105922)
Not balanced or not checked.
Compounds:
- CMP (MNXM1103302; chebi:60377), C9H12N3O8P, charge -2, SMILES NC1=NC(=O)N([C@@H]2O[C@H](COP(=O)([O-])[O-])[C@@H](O)[C@H]2O)C=C1
- a ganglioside GD1a (d18:1(4E)) (MNXM1105967; chebi:78445), C67H111N4O39*, charge -2, SMILES [*]C(=O)N[C@@H](CO[C@@H]1O[C@H](CO)[C@@H](O[C@@H]2O[C@H](CO)[C@H](O[C@@H]3O[C@H](CO)[C@H](O)[C@H](O[C@@H]4O[C@H](CO)[C@H](O)[C@H](O[C@]5(C(=O)[O-])C[C@H](O)[C@@H](NC(C)=O)[C@H]([C@H](O)[C@H](O)CO)O5)[C@H]4O)[C@H]3NC(C)=O)[C@H](O[C@]3(C(=O)[O-])C[C@H](O)[C@@H](NC(C)=O)[C@H]([C@H](O)[C@H](O)CO)O3)[C@H]2O)[C@H](O)[C@H]1O)[C@H](O)/C=C/CCCCCCCCCCCCC
- CMP-N-acetyl-beta-neuraminate (MNXM1103953; chebi:57812), C20H29N4O16P, charge -2, SMILES CC(=O)N[C@H]1[C@H]([C@H](O)[C@H](O)CO)O[C@](OP(=O)([O-])OC[C@H]2O[C@@H](N3C=CC(N)=NC3=O)[C@H](O)[C@@H]2O)(C(=O)[O-])C[C@@H]1O
- a ganglioside GM1 (d18:1(4E)) (MNXM1105922; chebi:77709), C56H95N3O31*, charge -1, SMILES [*]C(=O)N[C@@H](CO[C@@H]1O[C@H](CO)[C@@H](O[C@@H]2O[C@H](CO)[C@H](O[C@@H]3O[C@H](CO)[C@H](O)[C@H](O[C@@H]4O[C@H](CO)[C@H](O)[C@H](O)[C@H]4O)[C@H]3NC(C)=O)[C@H](O[C@]3(C(=O)[O-])C[C@H](O)[C@@H](NC(C)=O)[C@H]([C@H](O)[C@H](O)CO)O3)[C@H]2O)[C@H](O)[C@H]1O)[C@H](O)/C=C/CCCCCCCCCCCCC
EC numbers: 2.4.3.2 (beta-D-galactosyl-(1->3)-N-acetyl-beta-D-galactosaminide alpha-2,3-sialyltransferase)

The same reaction in each source database:
- Rhea 18021: a ganglioside GM1 (d18:1(4E)) + CMP-N-acetyl-beta-neuraminate = a ganglioside GD1a (d18:1(4E)) + CMP + H(+)
